AHSA2P (Homo sapiens): relations recorded in Comparative Toxicogenomics Database
Gene-to-gene relations here were derived automatically, often by joining two papers through a shared chemical. They need not mean that one gene acts on the other.

AHSA2P has its expression controlled by INS [PMID 28628672]; NOG [PMID 27188386]; RGS2 [PMID 34170685].
AHSA2P is affected by (-)-demecolcine [PMID 23649840]; 17beta-estradiol [PMID 31614463]; 2,2',4,4'-Tetrabromodiphenyl ether [PMID 19095052]; 2,3,7,8-tetrachlorodibenzodioxine [PMID 17101203]; 3-isobutyl-1-methyl-7H-xanthine [PMID 28628672]; Arsenic [PMID 25304211]; Arsenic Trioxide [PMID 20458559]; CGP 52608 [PMID 28238834]; N(alpha)-methyl-L-tryptophan [PMID 31054353]; Vincristine [PMID 23649840]; Zinc deficiency [PMID 18593933]; aflatoxin B1 [PMID 21641981]; aristolochic acid A [PMID 33212167]; benzo[a]pyrene [PMID 27901495]; bisphenol A [PMID 31601247]; bisphenol F [PMID 28628672]; butanal [PMID 26079696]; cadmium atom [PMID 21120746]; cisplatin [PMID 27392435]; copper(II) sulfate [PMID 19549813]; cyclosporin A [PMID 25562108]; dexamethasone [PMID 28628672]; dorsomorphin [PMID 27188386]; entinostat [PMID 26272509]; ethanol [PMID 23378141].
AHSA2P is affected by ethyl methanesulfonate [PMID 23649840]; folic acid [PMID 23378141]; formaldehyde [PMID 23649840]; fulvestrant [PMID 31601247]; indometacin [PMID 28628672]; leflunomide [PMID 28988120]; methyl methanesulfonate [PMID 23649840]; methylmercury chloride [PMID 23179753, 27188386, 28001369]; phenylmercury acetate [PMID 26272509]; polychlorobiphenyl [PMID 21334430]; sodium arsenite [PMID 34032870]; trichostatin A [PMID 24935251, 26272509, 27188386, 28542535]; valproic acid [PMID 23179753, 24383497, 24935251, 25979313, 26272509, 27188386 and 1 more]; vorinostat [PMID 27188386].
AHSA2P is in a complex with RORA.